Pathway figure: Dietary factors, one-carbon metabolism, methionine cycle in DNA methylation
Paper: Aberrant DNA Methylation and Prostate Cancer. Sunipa Majumdar, et al. Curr Genomics. 2011 Nov;12(7):486-505. PMC3219844, Fig. (1)

Caption: Schematic representation of dietary factors, one-carbon metabolism, methionine cycle in DNA methylation. One-carbon metabolism is the best understood pathway of dietary regulation of DNA methylation. Folic acid is converted to dihydroflate (DHF) and then to tetrahydrofolate and finally to methylene tetrahydrofolate (MTHF). 5, 10-MTHF is required for the synthesis of nucelic acids, and 5- MTHF is required for the formation of methionine from homocysteine via folate- and B12-dependent methionine synthase reaction. Methionine adenosyl transferase transfers adenosine to methionine and generates S-adenosylmethionine (SAM), which is the main methyl donor. Subsequently, SAM is converted to S-adenosyl homocysteine (SAH), which has high binding affinity to methyltransferases (MTase). A dietary supply of vitamins B12, B6, and folic acid via several steps regenerate SAH to SAM. Methylene tetrahydrofolate (MTHF) can direct folic acid (FA) to nucleotide synthesis as an important path for DNA synthesis, cell growth, and DNA repair or for conversion of homocysteine to methionine. DNA-methyl transferases (MTase) methylates the CpG island which recruits the methyl binding domain (MBD) and histone deacetylases (HDACs) to the methylated DNA and leads to histone deacetylation, condensation of chromatin, loss of transcription factor binding, and silencing of the gene expression in cancer and other premalignant conditions.
